Kinase: Taok3 (TAO kinase 3)
Species: Mus musculus
Database: PhosphoSitePlus kinase-substrate dataset
Notation: residue and position, then seven residues on each side, with modifiable residues in lower case

Substrates (1):
- Dync1li2 (dynein, cytoplasmic 1 light intermediate chain 2): T202 PQRRGPLtSGsDEDS in DLIC (in vivo, human kinase)
